Simplest mechanism builder algorithm (simba): an automated microkinetic model discovery tool
Simplest mechanism builder algorithm (simba): an automated microkinetic model discovery tool. M. Á. de Carvalho Servia, et al. Chem Sci. 2025 Aug 11;17(15). PMC12919723, F5

The transformation of fructose (A) to HMF (C) is known to be facile and involves three dehydration steps, eliminating 3 molecules of water. There are two general mechanistic pathways that are commonly proposed in literature. In the cyclic pathway (found in iteration 1), the five-membered ring remains intact and undergoes three consecutive dehydration steps: the first step yields intermediate D (enol or keto tautomer), followed by a second dehydration to produce intermediate E, and a final dehydration to form HMF. In the acyclic pathway (found in iteration 2 and chosen by SiMBA), fructose is proposed to adopt an open-chain form, which tautomerizes through an enediol intermediate (also labeled D). After two sequential dehydration steps, the resulting intermediate F cyclises readily, and the last dehydration step produces HMF. Both routes eliminate a total of three water molecules
